EC 1.1.1.343: phosphogluconate dehydrogenase (NAD+-dependent, decarboxylating) (BRENDA) (part 1 of 2)
Reaction: 6-phospho-D-gluconate + NAD+ = D-ribulose 5-phosphate + CO2 + NADH + H+
Class: Oxidoreductases > Acting on the CH-OH group of donors > With NAD+ or NADP+ as acceptor
Synonyms: 6-PGDH, 6-phospho-gluconate dehydrogenase, 6-phosphogluconate dehydrogenase, 6PGDH, EC 1.1.1.44, GND1, gndA, GNDl, gntZ, Gox1705, HVO_1830, NAD+-dependent 6-P gluconate dehydrogenase, NAD+-dependent 6-P-gluconate dehydrogenase, NAD+-dependent 6-phosphogluconate dehydrogenase, NAD+-dependent 6-phosphogluconate dehydrogenase (decarboxylating), NAD-dependent 6-phosphogluconate dehydrogenase (decarboxylating), NAD-dependent PGDH, NAD-specific 6-PGDH, NAD-specific 6-phosphogluconate dehydrogenase, phosphogluconate dehydrogenase
BRENDA pathways: pentose phosphate pathway
MetaCyc pathways: formaldehyde oxidation I; heterolactic fermentation

Protein in Moorella thermoacetica: A0A1J5NX54 [Huang 2016]
Natural substrates and products in Moorella thermoacetica: 6-phospho-D-gluconate + NAD+ -> D-ribulose 5-phosphate + CO2 + NADH + H+ (the wild type enzyme shows very low activity with NAD+, mutations at A30, R31, and T32 increase the catalytic activity with NAD+) [Huang 2016]
Cofactors in Moorella thermoacetica: NAD+ [Huang 2016]
KM in Moorella thermoacetica: 0.01187 mM for NAD+ (mutant enzyme A30D/R31I/T32I, in 100 mM HEPES (pH 7.5), at 50°C) [Huang 2016]; 0.0404 mM for NAD+ (mutant enzyme A30C/R31I/T32K, in 100 mM HEPES (pH 7.5), at 50°C) [Huang 2016]; 0.127 mM for NAD+ (mutant enzyme A30E/R31I/T32D, in 100 mM HEPES (pH 7.5), at 50°C) [Huang 2016]; 0.354 mM for NAD+ (mutant enzyme R31I, in 100 mM HEPES (pH 7.5), at 50°C) [Huang 2016]; 0.362 mM for NAD+ (mutant enzyme R31I/T32K, in 100 mM HEPES (pH 7.5), at 50°C) [Huang 2016]; 0.605 mM for NAD+ (mutant enzyme R31T, in 100 mM HEPES (pH 7.5), at 50°C) [Huang 2016]; 1.397 mM for NAD+ (wild type enzyme, in 100 mM HEPES (pH 7.5), at 50°C) [Huang 2016]
kcat in Moorella thermoacetica: 5.75 s-1 for NAD+ (mutant enzyme A30D/R31I/T32I, in 100 mM HEPES (pH 7.5), at 50°C) [Huang 2016]; 6 s-1 for NAD+ (mutant enzyme A30C/R31I/T32K, in 100 mM HEPES (pH 7.5), at 50°C) [Huang 2016]; 9.12 s-1 for NAD+ (mutant enzyme R31T, in 100 mM HEPES (pH 7.5), at 50°C) [Huang 2016]; 10.8 s-1 for NAD+ (mutant enzyme A30E/R31I/T32D, in 100 mM HEPES (pH 7.5), at 50°C) [Huang 2016]; 12.6 s-1 for NAD+ (wild type enzyme, in 100 mM HEPES (pH 7.5), at 50°C) [Huang 2016]; 12.94 s-1 for NAD+ (mutant enzyme R31I/T32K, in 100 mM HEPES (pH 7.5), at 50°C) [Huang 2016]; 15.01 s-1 for NAD+ (mutant enzyme R31I, in 100 mM HEPES (pH 7.5), at 50°C) [Huang 2016]
kcat/KM in Moorella thermoacetica: 9 mM-1 s-1 for NAD+ (wild type enzyme, in 100 mM HEPES (pH 7.5), at 50°C) [Huang 2016]; 14.8 mM-1 s-1 for NAD+ (mutant enzyme A30C/R31I/T32K, in 100 mM HEPES (pH 7.5), at 50°C) [Huang 2016]; 15 mM-1 s-1 for NAD+ (mutant enzyme R31T, in 100 mM HEPES (pH 7.5), at 50°C) [Huang 2016]; 35.8 mM-1 s-1 for NAD+ (mutant enzyme R31I/T32K, in 100 mM HEPES (pH 7.5), at 50°C) [Huang 2016]; 42.4 mM-1 s-1 for NAD+ (mutant enzyme R31I, in 100 mM HEPES (pH 7.5), at 50°C) [Huang 2016]; 85.1 mM-1 s-1 for NAD+ (mutant enzyme A30E/R31I/T32D, in 100 mM HEPES (pH 7.5), at 50°C) [Huang 2016]; 484.2 mM-1 s-1 for NAD+ (mutant enzyme A30D/R31I/T32I, in 100 mM HEPES (pH 7.5), at 50°C) [Huang 2016]
Variants in Moorella thermoacetica: A30C/R31I/T32K (the catalytic efficiency of the mutant for NAD+ is increased by about 1.6fold compared to the wild type enzyme) [Huang 2016]; A30D/R31I/T32I (the catalytic efficiency of the mutant for NAD+ is increased by 54fold, with a 4278fold reversal of coenzyme selectivity from NADP+ to NAD+) [Huang 2016]; A30E/R31I/T32D (the catalytic efficiency of the mutant for NAD+ is increased by about 9.5fold compared to the wild type enzyme) [Huang 2016]; R31I (the catalytic efficiency of the mutant for NAD+ is increased by about 4.7fold compared to the wild type enzyme) [Huang 2016]; R31I/T32G (the catalytic efficiency of the mutant for NAD+ is increased by about 4fold compared to the wild type enzyme) [Huang 2016]; R31T (the catalytic efficiency of the mutant for NAD+ is increased by about 1.7fold compared to the wild type enzyme) [Huang 2016]
Cloning in Moorella thermoacetica: expressed in Escherichia coli TOP10 and BL21(DE3) cells [Huang 2016]
Names used in Moorella thermoacetica: 6-phosphogluconate dehydrogenase [Huang 2016]; 6PGDH [Huang 2016]

Protein in Gluconacetobacter diazotrophicus: gnd (A9H324) [Sarmiento-Pavia 2021]
Natural substrates and products in Gluconacetobacter diazotrophicus: 6-phospho-D-gluconate + NAD+ -> D-ribulose 5-phosphate + CO2 + NADH + H+ (the enzyme catalyzes an important reaction in the oxidative pentose phosphate pathway, producing a ribose precursor essential for nucleotide and nucleic acid synthesis) [Sarmiento-Pavia 2021]
Substrates and products in Gluconacetobacter diazotrophicus: 6-phospho-D-gluconate + NAD+ -> D-ribulose 5-phosphate + CO2 + NADH + H+ (the enzyme from the soluble fraction prefers NAD+ 8.4 times over NADP+) [Sarmiento-Pavia 2021]; 6-phospho-D-gluconate + NADP+ -> D-ribulose 5-phosphate + CO2 + NADPH + H+ (the enzyme from the soluble fraction prefers NAD+ 8.4 times over NADP+) [Sarmiento-Pavia 2021]
Cofactors in Gluconacetobacter diazotrophicus: NAD+ (the enzyme from the soluble fraction prefers NAD+ 8.4 times over NADP+) [Sarmiento-Pavia 2021]; NADP+ (the enzyme from the soluble fraction prefers NAD+ 8.4 times over NADP+) [Sarmiento-Pavia 2021]
KM in Gluconacetobacter diazotrophicus: 0.0334 mM for 6-phospho-D-gluconate (pH 7.5, temperature not specified in the publication, membrane-purified enzyme) [Sarmiento-Pavia 2021]; 0.0529 mM for NAD+ (pH 7.5, temperature not specified in the publication, membrane-purified enzyme) [Sarmiento-Pavia 2021]; 0.103 mM for NAD+ (pH 7.5, temperature not specified in the publication, cytoplasm-purified enzyme) [Sarmiento-Pavia 2021]; 0.869 mM for NADP+ (pH 7.5, temperature not specified in the publication, membrane-purified enzyme) [Sarmiento-Pavia 2021]; 0.934 mM for 6-phospho-D-gluconate (pH 7.5, temperature not specified in the publication, cytoplasm-purified enzyme) [Sarmiento-Pavia 2021]; 2.393 mM for NADP+ (pH 7.5, temperature not specified in the publication, cytoplasm-purified enzyme) [Sarmiento-Pavia 2021]
kcat in Gluconacetobacter diazotrophicus: 0.97 s-1 for 6-phospho-D-gluconate (pH 7.5, temperature not specified in the publication, membrane-purified enzyme) [Sarmiento-Pavia 2021]; 1.74 s-1 for NADP+ (pH 7.5, temperature not specified in the publication, membrane-purified enzyme) [Sarmiento-Pavia 2021]; 2.62 s-1 for NAD+ (pH 7.5, temperature not specified in the publication, membrane-purified enzyme) [Sarmiento-Pavia 2021]; 2.8 s-1 for NADP+ (pH 7.5, temperature not specified in the publication, cytoplasm-purified enzyme) [Sarmiento-Pavia 2021]; 3.63 s-1 for 6-phospho-D-gluconate (pH 7.5, temperature not specified in the publication, cytoplasm-purified enzyme) [Sarmiento-Pavia 2021]; 6.06 s-1 for NAD+ (pH 7.5, temperature not specified in the publication, cytoplasm-purified enzyme) [Sarmiento-Pavia 2021]
kcat/KM in Gluconacetobacter diazotrophicus: 1.2 mM-1 s-1 for NADP+ (pH 7.5, temperature not specified in the publication, cytoplasm-purified enzyme) [Sarmiento-Pavia 2021]; 2 mM-1 s-1 for NADP+ (pH 7.5, temperature not specified in the publication, membrane-purified enzyme) [Sarmiento-Pavia 2021]; 3.9 mM-1 s-1 for 6-phospho-D-gluconate (pH 7.5, temperature not specified in the publication, cytoplasm-purified enzyme) [Sarmiento-Pavia 2021]; 29 mM-1 s-1 for 6-phospho-D-gluconate (pH 7.5, temperature not specified in the publication, membrane-purified enzyme) [Sarmiento-Pavia 2021]; 49 mM-1 s-1 for NAD+ (pH 7.5, temperature not specified in the publication, membrane-purified enzyme) [Sarmiento-Pavia 2021]; 59 mM-1 s-1 for NAD+ (pH 7.5, temperature not specified in the publication, cytoplasm-purified enzyme) [Sarmiento-Pavia 2021]
Function in Gluconacetobacter diazotrophicus: physiological function (the enzyme catalyzes an important reaction in the oxidative pentose phosphate pathway, producing a ribose precursor essential for nucleotide and nucleic acid synthesis) [Sarmiento-Pavia 2021]
Localisation in Gluconacetobacter diazotrophicus: cytoplasm (membrane-associated. The enzyme is located in both the cytoplasm and membrane) [Sarmiento-Pavia 2021]; membrane (membrane-associated. The enzyme is located in both the cytoplasm and membrane) [Sarmiento-Pavia 2021]
Subunits in Gluconacetobacter diazotrophicus: homodimer (2 * 35000, SDS-PAGE) [Sarmiento-Pavia 2021]
Molecular weight in Gluconacetobacter diazotrophicus: 70000 Da (non-denaturing PAGE) [Sarmiento-Pavia 2021]
Crystal structure in Gluconacetobacter diazotrophicus: hanging-drop vapor diffusion method at 18°C [Sarmiento-Pavia 2021]
Names used in Gluconacetobacter diazotrophicus: 6-phosphogluconate dehydrogenase [Sarmiento-Pavia 2021]

Protein in Thermotoga maritima: TM_0438 (Q9WYR9) (cf EC 1.1.1.44) [Chen 2016]
Natural substrates and products in Thermotoga maritima: 6-phospho-D-gluconate + NAD+ -> D-ribulose 5-phosphate + CO2 + NADH + H+ [Chen 2016]
Cofactors in Thermotoga maritima: NAD+ [Chen 2016]
KM in Thermotoga maritima: 2.5 mM for NAD+ (mutant enzyme N32E/R33I7T34I, in 100 mM HEPES (pH 7.5), at 70°C) [Chen 2016]; 3.9 mM for NAD+ (mutant enzyme N32D/R33I/T34I, in 100 mM HEPES (pH 7.5), at 70°C) [Chen 2016]; 4 mM for NAD+ (mutant enzyme N32D, in 100 mM HEPES (pH 7.5), at 70°C) [Chen 2016]; 4.3 mM for NAD+ (wild type enzyme, in 100 mM HEPES (pH 7.5), at 70°C) [Chen 2016]; 7.5 mM for NAD+ (mutant enzyme N32D/R33L/T34S, in 100 mM HEPES (pH 7.5), at 70°C) [Chen 2016]
kcat in Thermotoga maritima: 23.3 s-1 for NAD+ (wild type enzyme, in 100 mM HEPES (pH 7.5), at 70°C) [Chen 2016]; 25.4 s-1 for NAD+ (mutant enzyme N32D/R33L/T34S, in 100 mM HEPES (pH 7.5), at 70°C) [Chen 2016]; 29.3 s-1 for NAD+ (mutant enzyme N32D, in 100 mM HEPES (pH 7.5), at 70°C) [Chen 2016]; 32.2 s-1 for NAD+ (mutant enzyme N32D/R33I/T34I, in 100 mM HEPES (pH 7.5), at 70°C) [Chen 2016]; 47.9 s-1 for NAD+ (mutant enzyme N32E/R33I7T34I, in 100 mM HEPES (pH 7.5), at 70°C) [Chen 2016]
kcat/KM in Thermotoga maritima: 3.4 mM-1 s-1 for NAD+ (mutant enzyme N32D/R33L/T34S, in 100 mM HEPES (pH 7.5), at 70°C) [Chen 2016]; 5.4 mM-1 s-1 for NAD+ (wild type enzyme, in 100 mM HEPES (pH 7.5), at 70°C) [Chen 2016]; 7.3 mM-1 s-1 for NAD+ (mutant enzyme N32D, in 100 mM HEPES (pH 7.5), at 70°C) [Chen 2016]; 8.3 mM-1 s-1 for NAD+ (mutant enzyme N32D/R33I/T34I, in 100 mM HEPES (pH 7.5), at 70°C) [Chen 2016]; 19.2 mM-1 s-1 for NAD+ (mutant enzyme N32E/R33I7T34I, in 100 mM HEPES (pH 7.5), at 70°C) [Chen 2016]
Variants in Thermotoga maritima: N32D (the mutant exhibits an about 1.3fold increase of catalytic efficiency with NAD+ as cofactor compared to the wild type enzyme) [Chen 2016]; N32D/R33I/T34I (the mutant exhibits an about 1.5fold increase of catalytic efficiency with NAD+ as cofactor compared to the wild type enzyme) [Chen 2016]; N32D/R33L/T34S (the mutant exhibits an about 0.6fold decrease of catalytic efficiency with NAD+ as cofactor compared to the wild type enzyme) [Chen 2016]; N32E/R33I/T34I (the mutant exhibits an about 3.5fold increase of catalytic efficiency with NAD+ as cofactor, with about 64000fold reversal of the coenzyme selectivity from NADP+ to NAD+ compared to the wild type enzyme) [Chen 2016]
Cloning in Thermotoga maritima: expressed in Escherichia coli BL21(DE3) cells [Chen 2016]
Purification in Thermotoga maritima: Ni-NTA resin column chromatography [Chen 2016]
Names used in Thermotoga maritima: 6PGDH [Chen 2016]

Protein in Methylobacillus flagellatus: studied in [Kiriuchin 1988, Chistoserdova 2000]
Substrates and products in Methylobacillus flagellatus: 6-phospho-D-gluconate + NAD+ -> D-ribulose 5-phosphate + CO2 + NADH + H+ (the enzyme is specific for NAD+) [Kiriuchin 1988]; 6-phospho-D-gluconate + NAD+ -> D-ribulose 5-phosphate + CO2 + NADH + H+ (highest activity) [Chistoserdova 2000]; 6-phospho-D-gluconate + NADP+ -> D-ribulose 5-phosphate + CO2 + NADPH + H+ (lowest activity) [Chistoserdova 2000]
Cofactors in Methylobacillus flagellatus: NAD+ [Kiriuchin 1988]; NAD+ (best cofactor) [Chistoserdova 2000]
Inhibitors (-) in Methylobacillus flagellatus: ATP (75% residual activity at 10 mM) [Kiriuchin 1988]; D-ribulose 5-phosphate (65% residual activity at 2 mM) [Kiriuchin 1988]; NADH (1% residual activity at 0.2 mM) [Kiriuchin 1988]; NADPH (25% residual activity at 0.2 mM) [Kiriuchin 1988]
Specific activity in Methylobacillus flagellatus: 0.67 µmol/min/mg (crude extract, at pH 8.0 and 30°C) [Kiriuchin 1988]; 0.2 µmol/min/mg (using NADP+ as cosubstrate, pH and temperature not specified in the publication) [Chistoserdova 2000]; 4 µmol/min/mg (using NAD+ as cosubstrate, pH and temperature not specified in the publication) [Chistoserdova 2000]
pI in Methylobacillus flagellatus: 6.3 (isoelectric focusing) [Kiriuchin 1988]
Storage in Methylobacillus flagellatus: 4°C, 3 days, 90% loss of activity [Kiriuchin 1988]
Cloning in Methylobacillus flagellatus: expressed in Escherichia coli DF214 cells [Chistoserdova 2000]
Purification in Methylobacillus flagellatus: ammonium sulfate precipitation, Red Sepharose column chromatography, DEAE TSK column chromatography, and TSK HW55 gel filtration [Kiriuchin 1988]
Names used in Methylobacillus flagellatus: 6-phosphogluconate dehydrogenase [Kiriuchin 1988]; GND1 [Kiriuchin 1988]; 6-phospho-gluconate dehydrogenase [Chistoserdova 2000]; gndA [Chistoserdova 2000]

Protein in Haloferax volcanii: gndA (D4GST8) [Pickl 2015]
Natural substrates and products in Haloferax volcanii: 6-phospho-D-gluconate + NAD+ -> D-ribulose 5-phosphate + CO2 + NADH + H+ (the enzyme is essential for the biosynthesis of pentose phosphates from glucose-6-phosphate during growth of Haloferax volcanii on glucose as growth substrate) [Pickl 2015]
Substrates and products in Haloferax volcanii: 6-phospho-D-gluconate + NAD+ -> D-ribulose 5-phosphate + CO2 + NADH + H+ [Pickl 2015]
Cofactors in Haloferax volcanii: NAD+ (the catalytic efficiency (kcat/Km) of the enzyme for NAD+ (174/s*mM) is about 2000fold higher than for NADP+ (0.082/s*mM) defining the enzyme as NAD+ specific) [Pickl 2015]
Metals and ions in Haloferax volcanii: KCl (highest activity at about 1 M KCl) [Pickl 2015]
KM in Haloferax volcanii: 0.021 mM for 6-phospho-D-gluconate (pH 7.5, 42°C) [Pickl 2015]; 0.033 mM for NAD+ (pH 7.5, 42°C) [Pickl 2015]
kcat/KM in Haloferax volcanii: 174 mM-1 s-1 for NAD+ (pH 7.5, 42°C) [Pickl 2015]
Function in Haloferax volcanii: malfunction (compared to the wild type, the deletion mutant strain DELTAgndA does not grow, but growth is fully recovered by in-trans complementation with gndA. Growth of the deletion mutant can also be recovered by the addition of uridine to the medium, suggesting that Haloferax volcanii can circumvent the metabolic block for pentose phosphate formation via the oxidative pentose phosphate pathway by converting uridine to ribose-5-phosphate, catalyzed by uridine phosphorylase and phosphopentomutase) [Pickl 2015]; physiological function (the enzyme is essential for the biosynthesis of pentose phosphates from glucose-6-phosphate during growth of Haloferax volcanii on glucose as growth substrate) [Pickl 2015]
Subunits in Haloferax volcanii: homotetramer (4 * 37000, SDS-PAGE) [Pickl 2015]
Molecular weight in Haloferax volcanii: 37000 Da (4 * 37000, SDS-PAGE) [Pickl 2015]; 143000 Da (gel filtration) [Pickl 2015]
pH optimum in Haloferax volcanii: 10.5 [Pickl 2015]
Cloning in Haloferax volcanii: homologous overexpression of the his-tagged protein in Haloferax volcanii [Pickl 2015]
Names used in Haloferax volcanii: 6PGDH (ambiguous) [Pickl 2015]; gndA [Pickl 2015]; HVO_1830 (locus name) [Pickl 2015]

Protein in Bradyrhizobium sp.: studied in [Sosa-Saavedra 2001]
Substrates and products in Bradyrhizobium sp.: 6-phospho-D-gluconate + NAD+ -> D-ribulose 5-phosphate + CO2 + NADH + H+ [Sosa-Saavedra 2001]; no NADP-dependent activity is detected [Sosa-Saavedra 2001]
Cofactors in Bradyrhizobium sp.: NAD+ [Sosa-Saavedra 2001]
Specific activity in Bradyrhizobium sp.: 0.089 µmol/min/mg (crude extract, at 37°C and pH 8.3) [Sosa-Saavedra 2001]; 31.16 µmol/min/mg (after 350fold purification, at 37°C and pH 8.3) [Sosa-Saavedra 2001]
Function in Bradyrhizobium sp.: metabolism (the enzyme commits hexoses to the pentose phosphate pathway) [Sosa-Saavedra 2001]
Subunits in Bradyrhizobium sp.: homotetramer (4 * 33000, SDS-PAGE) [Sosa-Saavedra 2001]
Molecular weight in Bradyrhizobium sp.: 33000 Da (4 * 33000, SDS-PAGE) [Sosa-Saavedra 2001]; 130000 Da (gel filtration) [Sosa-Saavedra 2001]
Thermal stability in Bradyrhizobium sp.: 60 °C (the enzyme is stable after a treatment at 60°C for 30 min) [Sosa-Saavedra 2001]
Purification in Bradyrhizobium sp.: ammonium sulfate precipitation, Blue-Sepharose CL-6B column chromatography, DEAE-Sephacel gel filtration, and Sephadex G200 gel filtration [Sosa-Saavedra 2001]
Names used in Bradyrhizobium sp.: NAD+-dependent 6-phosphogluconate dehydrogenase (decarboxylating) [Sosa-Saavedra 2001]; NAD-dependent PGDH [Sosa-Saavedra 2001]

Protein in Gluconobacter oxydans: GOX1705 (G5EBD7) [Rauch 2010]
Natural substrates and products in Gluconobacter oxydans: 6-phospho-D-gluconate + NAD+ -> D-ribulose 5-phosphate + CO2 + NADH + H+ [Rauch 2010]
Cofactors in Gluconobacter oxydans: NAD+ (dependent on) [Rauch 2010]
KM in Gluconobacter oxydans: 0.064 mM for NAD+ (in 40 mM potassium phosphate buffer, at pH 7.0 and 25°C) [Rauch 2010]; 0.44 mM for 6-phospho-D-gluconate (in 40 mM potassium phosphate buffer, at pH 7.0 and 25°C) [Rauch 2010]
kcat in Gluconobacter oxydans: 23 s-1 for 6-phospho-D-gluconate (in 40 mM potassium phosphate buffer, at pH 7.0 and 25°C) [Rauch 2010]
kcat/KM in Gluconobacter oxydans: 54.5 mM-1 s-1 for 6-phospho-D-gluconate (in 40 mM potassium phosphate buffer, at pH 7.0 and 25°C) [Rauch 2010]
Subunits in Gluconobacter oxydans: homotetramer (4 * 35900, SDS-PAGE) [Rauch 2010]
Molecular weight in Gluconobacter oxydans: 35900 Da (4 * 35900, SDS-PAGE) [Rauch 2010]; 135000 Da (native PAGE) [Rauch 2010]
Names used in Gluconobacter oxydans: 6PGDH [Rauch 2010]; Gox1705 [Rauch 2010]; phosphogluconate dehydrogenase [Rauch 2010]

Protein in Bradyrhizobium japonicum: studied in [Sosa-Saavedra 2001, Papapetridis 2016]
Natural substrates and products in Bradyrhizobium japonicum: 6-phospho-D-gluconate + NAD+ -> D-ribulose 5-phosphate + CO2 + NADH + H+ [Papapetridis 2016]
Substrates and products in Bradyrhizobium japonicum: 6-phospho-D-gluconate + NAD+ -> D-ribulose 5-phosphate + CO2 + NADH + H+ [Sosa-Saavedra 2001]; no NADP-dependent activity is detected [Sosa-Saavedra 2001]
Cofactors in Bradyrhizobium japonicum: NAD+ [Sosa-Saavedra 2001, Papapetridis 2016]
Function in Bradyrhizobium japonicum: metabolism (the enzyme commits hexoses to the pentose phosphate pathway) [Sosa-Saavedra 2001]
Cloning in Bradyrhizobium japonicum: expressed in Saccharomyces cerevisiae [Papapetridis 2016]
Names used in Bradyrhizobium japonicum: NAD+-dependent 6-phosphogluconate dehydrogenase (decarboxylating) [Sosa-Saavedra 2001]; NAD-dependent PGDH [Sosa-Saavedra 2001]; 6PGDH [Papapetridis 2016]; NAD+-dependent 6-phosphogluconate dehydrogenase [Papapetridis 2016]

Protein in Leuconostoc lactis: studied in [Ohara 2004, Ohara 1996, Ohara 1998]
Substrates and products in Leuconostoc lactis: 6-phospho-D-gluconate + NAD+ -> D-ribulose 5-phosphate + CO2 + NADH + H+ [Ohara 1996, Ohara 1998]
Cofactors in Leuconostoc lactis: NAD+ [Ohara 1996, Ohara 1998]
Specific activity in Leuconostoc lactis: 1.6 µmol/min/mg (at pH 7.5 and 30°C) [Ohara 1996]
Names used in Leuconostoc lactis: 6-PGDH [Ohara 2004, Ohara 1996]; GNDl [Ohara 2004]; gntZ [Ohara 2004]; NAD-specific 6-phosphogluconate dehydrogenase [Ohara 2004, Ohara 1996, Ohara 1998]; EC 1.1.1.44 (formerly) [Ohara 1996]; NAD-specific 6-PGDH [Ohara 1998]

Protein in Bacillus subtilis: gntZ (P12013) [Zamboni 2004]
Substrates and products in Bacillus subtilis: 6-phospho-D-gluconate + NAD+ -> D-ribulose 5-phosphate + CO2 + NADH + H+ [Zamboni 2004]
Cofactors in Bacillus subtilis: NAD+ [Zamboni 2004]
Function in Bacillus subtilis: malfunction (gntZ mutants exhibit no detectable phenotype on glucose) [Zamboni 2004]; malfunction (gntZ mutants grow normally on glucose) [Zamboni 2004]; physiological function (GntZ does not contribute to pentose phosphate pathway fluxes during growth on glucose) [Zamboni 2004]
Names used in Bacillus subtilis: gntZ [Zamboni 2004]; NAD+-dependent 6-P gluconate dehydrogenase [Zamboni 2004]; NAD+-dependent 6-P-gluconate dehydrogenase [Zamboni 2004]

Protein in Leuconostoc sp.: studied in [Ohara 1996]
Substrates and products in Leuconostoc sp.: 6-phospho-D-gluconate + NAD+ -> D-ribulose 5-phosphate + CO2 + NADH + H+ [Ohara 1996]
Cofactors in Leuconostoc sp.: NAD+ [Ohara 1996]
Specific activity in Leuconostoc sp.: 4 µmol/min/mg (at pH 7.5 and 30°C) [Ohara 1996]; 4.4 µmol/min/mg (at pH 7.5 and 30°C) [Ohara 1996]
Names used in Leuconostoc sp.: 6-PGDH [Ohara 1996]; EC 1.1.1.44 (formerly) [Ohara 1996]; NAD-specific 6-phosphogluconate dehydrogenase [Ohara 1996]

Protein in Leuconostoc mesenteroides subsp. cremoris / Levilactobacillus brevis: studied in [Ohara 1996]
Substrates and products in Leuconostoc mesenteroides subsp. cremoris / Levilactobacillus brevis: 6-phospho-D-gluconate + NAD+ -> D-ribulose 5-phosphate + CO2 + NADH + H+ [Ohara 1996]
Cofactors in Leuconostoc mesenteroides subsp. cremoris / Levilactobacillus brevis: NAD+ [Ohara 1996]
Specific activity in Leuconostoc mesenteroides subsp. cremoris / Levilactobacillus brevis: 0.1 µmol/min/mg (at pH 7.5 and 30°C) [Ohara 1996]
Names used in Leuconostoc mesenteroides subsp. cremoris / Levilactobacillus brevis: 6-PGDH [Ohara 1996]; EC 1.1.1.44 (formerly) [Ohara 1996]; NAD-specific 6-phosphogluconate dehydrogenase [Ohara 1996]

Protein in Leuconostoc mesenteroides subsp. dextranicum: studied in [Ohara 1996]
Substrates and products in Leuconostoc mesenteroides subsp. dextranicum: 6-phospho-D-gluconate + NAD+ -> D-ribulose 5-phosphate + CO2 + NADH + H+ [Ohara 1996]
Cofactors in Leuconostoc mesenteroides subsp. dextranicum: NAD+ [Ohara 1996]
Specific activity in Leuconostoc mesenteroides subsp. dextranicum: 1.7 µmol/min/mg (at pH 7.5 and 30°C) [Ohara 1996]
Names used in Leuconostoc mesenteroides subsp. dextranicum: 6-PGDH [Ohara 1996]; EC 1.1.1.44 (formerly) [Ohara 1996]; NAD-specific 6-phosphogluconate dehydrogenase [Ohara 1996]

Protein in Leuconostoc mesenteroides subsp. mesenteroides: studied in [Ohara 1996]
Substrates and products in Leuconostoc mesenteroides subsp. mesenteroides: 6-phospho-D-gluconate + NAD+ -> D-ribulose 5-phosphate + CO2 + NADH + H+ [Ohara 1996]
Cofactors in Leuconostoc mesenteroides subsp. mesenteroides: NAD+ [Ohara 1996]
Specific activity in Leuconostoc mesenteroides subsp. mesenteroides: 1.3 µmol/min/mg (at pH 7.5 and 30°C) [Ohara 1996]
Names used in Leuconostoc mesenteroides subsp. mesenteroides: 6-PGDH [Ohara 1996]; EC 1.1.1.44 (formerly) [Ohara 1996]; NAD-specific 6-phosphogluconate dehydrogenase [Ohara 1996]

Protein in Weissella paramesenteroides: studied in [Ohara 1996]
Substrates and products in Weissella paramesenteroides: 6-phospho-D-gluconate + NAD+ -> D-ribulose 5-phosphate + CO2 + NADH + H+ [Ohara 1996]
Cofactors in Weissella paramesenteroides: NAD+ [Ohara 1996]
Specific activity in Weissella paramesenteroides: 1.9 µmol/min/mg (at pH 7.5 and 30°C) [Ohara 1996]
Names used in Weissella paramesenteroides: 6-PGDH [Ohara 1996]; EC 1.1.1.44 (formerly) [Ohara 1996]; NAD-specific 6-phosphogluconate dehydrogenase [Ohara 1996]

Protein in Weissella viridescens: studied in [Ohara 1996]
Substrates and products in Weissella viridescens: 6-phospho-D-gluconate + NAD+ -> D-ribulose 5-phosphate + CO2 + NADH + H+ [Ohara 1996]
Cofactors in Weissella viridescens: NAD+ [Ohara 1996]
Specific activity in Weissella viridescens: 1.5 µmol/min/mg (at pH 7.5 and 30°C) [Ohara 1996]
Names used in Weissella viridescens: 6-PGDH [Ohara 1996]; EC 1.1.1.44 (formerly) [Ohara 1996]; NAD-specific 6-phosphogluconate dehydrogenase [Ohara 1996]

Protein in Pseudomonas savastanoi pv. phaseolicola: studied in [Sauerstein 1987]
Substrates and products in Pseudomonas savastanoi pv. phaseolicola: 6-phospho-D-gluconate + NAD+ -> D-ribulose 5-phosphate + CO2 + NADH + H+ [Sauerstein 1987]; no activity with NADP+ [Sauerstein 1987]
Cofactors in Pseudomonas savastanoi pv. phaseolicola: NAD+ [Sauerstein 1987]
Inhibitors (-) in Pseudomonas savastanoi pv. phaseolicola: not inhibited by NaF [Sauerstein 1987]
Names used in Pseudomonas savastanoi pv. phaseolicola: EC 1.1.1.44 (formerly) [Sauerstein 1987]; NAD-dependent 6-phosphogluconate dehydrogenase (decarboxylating) [Sauerstein 1987]

Protein in Moniliella megachiliensis: and strain 124A [Sawada 2009]
Specific activity in Moniliella megachiliensis: 4.3 µmol/min/mg [Sawada 2009]
Application in Moniliella megachiliensis: industry (production of abundant intermediates for industrially erythritol production) [Sawada 2009]
Names used in Moniliella megachiliensis: 6-phosphogluconate dehydrogenase [Sawada 2009]; 6PGDH [Sawada 2009]

Protein in Bradyrhizobium japonicum USDA 110: studied in [Sosa-Saavedra 2001, Papapetridis 2016]
Natural substrates and products in Bradyrhizobium japonicum USDA 110: 6-phospho-D-gluconate + NAD+ -> D-ribulose 5-phosphate + CO2 + NADH + H+ [Papapetridis 2016]
Substrates and products in Bradyrhizobium japonicum USDA 110: 6-phospho-D-gluconate + NAD+ -> D-ribulose 5-phosphate + CO2 + NADH + H+ [Sosa-Saavedra 2001]; no NADP-dependent activity is detected [Sosa-Saavedra 2001]

Protein in Gluconacetobacter diazotrophicus ATCC 49037: gnd (A9H324) [Sarmiento-Pavia 2021]
Natural substrates and products in Gluconacetobacter diazotrophicus ATCC 49037: 6-phospho-D-gluconate + NAD+ -> D-ribulose 5-phosphate + CO2 + NADH + H+ (the enzyme catalyzes an important reaction in the oxidative pentose phosphate pathway, producing a ribose precursor essential for nucleotide and nucleic acid synthesis) [Sarmiento-Pavia 2021]
Substrates and products in Gluconacetobacter diazotrophicus ATCC 49037: 6-phospho-D-gluconate + NAD+ -> D-ribulose 5-phosphate + CO2 + NADH + H+ (the enzyme from the soluble fraction prefers NAD+ 8.4 times over NADP+) [Sarmiento-Pavia 2021]; 6-phospho-D-gluconate + NADP+ -> D-ribulose 5-phosphate + CO2 + NADPH + H+ (the enzyme from the soluble fraction prefers NAD+ 8.4 times over NADP+) [Sarmiento-Pavia 2021]

Protein in Bradyrhizobium sp. BGA-1: studied in [Sosa-Saavedra 2001]
Substrates and products in Bradyrhizobium sp. BGA-1: 6-phospho-D-gluconate + NAD+ -> D-ribulose 5-phosphate + CO2 + NADH + H+ [Sosa-Saavedra 2001]; no NADP-dependent activity is detected [Sosa-Saavedra 2001]

Protein in Haloferax volcanii DSM 3757: gndA (D4GST8) [Pickl 2015]
Natural substrates and products in Haloferax volcanii DSM 3757: 6-phospho-D-gluconate + NAD+ -> D-ribulose 5-phosphate + CO2 + NADH + H+ (the enzyme is essential for the biosynthesis of pentose phosphates from glucose-6-phosphate during growth of Haloferax volcanii on glucose as growth substrate) [Pickl 2015]
Substrates and products in Haloferax volcanii DSM 3757: 6-phospho-D-gluconate + NAD+ -> D-ribulose 5-phosphate + CO2 + NADH + H+ [Pickl 2015]

Protein in Bacillus subtilis 168: gntZ (P12013) [Zamboni 2004]
Substrates and products in Bacillus subtilis 168: 6-phospho-D-gluconate + NAD+ -> D-ribulose 5-phosphate + CO2 + NADH + H+ [Zamboni 2004]

Protein in Leuconostoc lactis SHO-54: studied in [Ohara 2004, Ohara 1998]
Substrates and products in Leuconostoc lactis SHO-54: 6-phospho-D-gluconate + NAD+ -> D-ribulose 5-phosphate + CO2 + NADH + H+ [Ohara 1998]

References:
[Zamboni 2004] Zamboni, N.; Fischer, E.; Laudert, D.; Aymerich, S.; Hohmann, H.P.; Sauer, U. The Bacillus subtilis yqjI gene encodes the NADP+-dependent 6-P-gluconate dehydrogenase in the pentose phosphate pathway (2004), J. Bacteriol., 186, 4528-4534.
[Sawada 2009] Sawada, K.; Taki, A.; Yamakawa, T.; Seki, M. Key role for transketolase activity in erythritol production by Trichosporonoides megachiliensis SN-G42 (2009), J. Biosci. Bioeng., 108, 385-390.
[Ohara 2004] Ohara, H.; Russell, R.A.; Uchida, K.; Kondo, H. Purification and characterization of NAD-specific 6-phosphogluconate dehydrogenase from Leuconostoc lactis SHO-54 (2004), J. Biosci. Bioeng., 98, 126-128.
[Rauch 2010] Rauch, B.; Pahlke, J.; Schweiger, P.; Deppenmeier, U. Characterization of enzymes involved in the central metabolism of Gluconobacter oxydans (2010), Appl. Microbiol. Biotechnol., 88, 711-718.
[Ohara 1996] Ohara, H.; Uchida, K.; Yahata, M.; Kondo, H. NAD-specific 6-phosphogluconate dehydrogenase in lactic acid bacteria (1996), Biosci. Biotechnol. Biochem., 60, 692-693.
[Kiriuchin 1988] Kiriuchin, M.; Kletsova, L.; Chistoserdov, A.; Tsygankov, Y. Properties of glucose 6-phosphate and 6-phosphogluconate dehydrogenases of the obligate methylotroph Methylobacillus flagellatum KT (1988), FEMS Microbiol. Lett., 52, 199-204.
[Sauerstein 1987] Sauerstein, J.; Jacob, J.; Reuter, G. Demonstration of an NAD-dependent 6-phosphogluconate dehydrogenase in Pseudomonas syringae pv. phaseolicola (1987), J. Basic Microbiol., 27, 173-176.
[Chistoserdova 2000] Chistoserdova, L.; Gomelsky, L.; Vorholt, J.A.; Gomelsky, M.; Tsygankov, Y.D.; Lidstrom, M.E. Analysis of two formaldehyde oxidation pathways in Methylobacillus flagellatus KT, a ribulose monophosphate cycle methylotroph (2000), Microbiology, 146, 233-238.
[Sosa-Saavedra 2001] Sosa-Saavedra, F.; León-Barrios, M.; Perez-Galdona, R. Pentose phosphate pathway as the main route for hexose catabolism in bradyrhizobium sp. lacking Entner-Doudoroff pathway. A role for NAD+-dependent 6-phosphogluconate dehydrogenase (decarboxylating) (2001), Soil Biol. Biochem., 33, 339-343.
[Ohara 1998] Ohara, H.; Yahata, M.; Uchida, K.; Kondo, H. Identification and growth of Leuconostoc lactis SHO-54, producing high amounts of NAD-specific 6-phosphogluconate dehydrogenase. (1998), World J. Microbiol. Biotechnol., 14, 143-144.
[Pickl 2015] Pickl, A.; Schönheit, P. The oxidative pentose phosphate pathway in the haloarchaeon Haloferax volcanii involves a novel type of glucose-6-phosphate dehydrogenase - The archaeal Zwischenferment (2015), FEBS Lett., 589, 1108-1111.
[Papapetridis 2016] Papapetridis, I.; van Dijk, M.; Dobbe, A.P.; Metz, B.; Pronk, J.T.; van Maris, A.J. Improving ethanol yield in acetate-reducing Saccharomyces cerevisiae by cofactor engineering of 6-phosphogluconate dehydrogenase and deletion of ALD6 (2016), Microb. Cell Fact., 15, 67.
[Huang 2016] Huang, R.; Chen, H.; Zhong, C.; Kim, J.E.; Zhang, Y.H. High-throughput screening of coenzyme preference change of thermophilic 6-phosphogluconate dehydrogenase from NADP+ to NAD+ (2016), Sci. Rep., 6, 32644.
[Chen 2016] Chen, H.; Zhu, Z.; Huang, R.; Zhang, Y.P. Coenzyme engineering of a hyperthermophilic 6-phosphogluconate dehydrogenase from NADP+ to NAD+ with its application to biobatteries (2016), Sci. Rep., 6, 36311.
[Sarmiento-Pavia 2021] Sarmiento-Pavia, P.D.; Rodriguez-Hernandez, A.; Rodriguez-Romero, A.; Sosa-Torres, M.E. The structure of a novel membrane-associated 6-phosphogluconate dehydrogenase from Gluconacetobacter diazotrophicus (Gd6PGD) reveals a subfamily of short-chain 6PGDs (2021), FEBS J., 288, 1286-1304 .